Alimemazine H1-Antihistamine Action
Source: PathBank, through Pathway Commons. Organism: Homo sapiens.
Genes (8): GNAQ, GNB1, GNG2, HRH1, ITPR1, NFKB1, PLCB1, PRKCB
Small molecules (5): 1,2-diacyl-sn-glycerol; 1-phosphatidyl-1D-myo-inositol 4,5-bisphosphate; 1D-myo-inositol 1,4,5-trisphosphate; calcium(2+); histamine
These relations were computed from reaction records, so a cited paper may support only one of the underlying steps.

Network:
- histamine affects HRH1 [PMID 2419744, 11238657, 12147327, 16354729, 18360087, 23333628].
- 1-phosphatidyl-1D-myo-inositol 4,5-bisphosphate is consumed under control of PLCB1 [PMID 11672421, 11752597, 15219998, 15343367, 17376402].
- 1-phosphatidyl-1D-myo-inositol 4,5-bisphosphate is used to produce 1D-myo-inositol 1,4,5-trisphosphate [PMID 7486687, 10579907, 11399424, 11672421, 11752597, 13678960 and 5 more]; 1,2-diacyl-sn-glycerol.
- PLCB1 controls production of 1D-myo-inositol 1,4,5-trisphosphate [PMID 1319997, 1328213, 1708307, 2558572, 3144974, 7683662 and 35 more]; 1,2-diacyl-sn-glycerol [PMID 1333955, 1374290, 1376928, 1599430, 1644792, 1705565 and 20 more].
- ITPR1 controls transport of the chemical calcium(2+) [PMID 1693919, 11413485, 12471263, 15545263, 16920709, 17429043 and 5 more].
- Found in complexes with one another: GNAQ, GNB1, GNG2, HRH1 [PMID 7972043, 9238069, 10518015, 15004227, 15782186, 16099817 and 3 more].
- GNAQ interacts with PLCB1 [PMID 11753430, 12193606, 16754659].
- NFKB1 interacts with PRKCB.